One subsystem of iB21_1397, a genome-scale metabolic model of Escherichia coli BL21(DE3): 6 reactions and 3 genes.

- L-Fucose [periplasm] + H+ [periplasm] <=> L-Fucose [cytosol] + H+ [cytosol]. L-fucose transport via proton symport (periplasm), encoded by fucP.
- L-tartrate [periplasm] <=> L-tartrate [cytosol]. Tartrate facilitated transport periplasm, no gene assigned.
- 4-Hydroxyphenylacetate [periplasm] + H+ [periplasm] => 4-Hydroxyphenylacetate [cytosol] + H+ [cytosol]. 4 hydroxyphenylacetate transport in via proton symport periplasm, encoded by hpaX.
- Aminoimidazole-riboside [periplasm] <=> Aminoimidazole-riboside [cytosol]. Aminoimidazole riboside facilitated transport periplasm, no gene assigned.
- ATP [cytosol] + L Cystine [periplasm] + H2O [cytosol] => ADP [cytosol] + L Cystine [cytosol] + H+ [cytosol] + Phosphate [cytosol]. L cystine uptake via ABC system periplasm (EC 3.6.3.21), no gene assigned.
- 2 H+ [periplasm] + Oxaloacetate [periplasm] => 2 H+ [cytosol] + Oxaloacetate [cytosol]. Oxaloacetate transport via proton symport 2 H  periplasm, encoded by dctA.

Subsystem: Transport Inner Membrane